RHEA:22812: methylenetetrahydrofolate dehydrogenase (NADP(+)) (part 3 of 3)

- Prochlorococcus marinus (strain MIT 9215): folD, Bifunctional protein FolD (A8G5D8; by sequence model)
- Prochlorococcus marinus (strain MIT 9301): folD, Bifunctional protein FolD (A3PDH3; by sequence model)
- Prochlorococcus marinus (strain MIT 9303): folD, Bifunctional protein FolD (A2C873; by sequence model)
- Prochlorococcus marinus (strain MIT 9312): folD, Bifunctional protein FolD (Q31AF6; by sequence model)
- Prochlorococcus marinus (strain MIT 9313): folD, Bifunctional protein FolD (Q7TUV8; by sequence model)
- Prochlorococcus marinus (strain MIT 9515): folD, Bifunctional protein FolD (A2BX55; by sequence model)
- Prochlorococcus marinus (strain NATL1A): folD, Bifunctional protein FolD (A2C3L3; by sequence model)
- Prochlorococcus marinus (strain NATL2A): folD, Bifunctional protein FolD (Q46K05; by sequence model)
- Prochlorococcus marinus (strain SARG / CCMP1375 / SS120): folD, Bifunctional protein FolD (Q7TVA3; by sequence model)
- Prochlorococcus marinus subsp. pastoris (strain CCMP1986 / NIES-2087 / MED4): folD, Bifunctional protein FolD (Q7TU81; by sequence model)
- Prosthecochloris aestuarii (strain DSM 271 / SK 413): folD, Bifunctional protein FolD (B4S820; by sequence model)
- Proteus mirabilis (strain HI4320): folD, Bifunctional protein FolD (B4F1G5; by sequence model)
- Protochlamydia amoebophila (strain UWE25): folD, Bifunctional protein FolD (Q6MAH4; by sequence model)
- Pseudoalteromonas atlantica (strain T6c / ATCC BAA-1087): folD, Bifunctional protein FolD (Q15R43; by sequence model)
- Pseudoalteromonas translucida (strain TAC 125): folD, Bifunctional protein FolD (Q3IF52; by sequence model)
- Pseudomonas aeruginosa (strain LESB58): folD, Bifunctional protein FolD (B7VB83; by sequence model)
- Pseudomonas aeruginosa (strain UCBPP-PA14): folD, Bifunctional protein FolD (Q02KT7; by sequence model)
- Pseudomonas entomophila (strain DSM 28517 / CCUG 61470 / CECT 7985 / L48): folD, Bifunctional protein FolD (Q1ICB3; by sequence model)
- Pseudomonas fluorescens (strain ATCC BAA-477 / NRRL B-23932 / Pf-5): folD, Bifunctional protein FolD (Q4K9J4; by sequence model)
- Pseudomonas fluorescens (strain Pf0-1): folD, Bifunctional protein FolD (Q3K9W7; by sequence model)
- Pseudomonas paraeruginosa (strain DSM 24068 / PA7) (Pseudomonas aeruginosa (strain PA7)): folD, Bifunctional protein FolD (A6V726; by sequence model)
- Pseudomonas putida (strain ATCC 47054 / DSM 6125 / CFBP 8728 / NCIMB 11950 / KT2440): folD2, Bifunctional protein FolD 2 (Q88KM5; by sequence model); folD1, Bifunctional protein FolD 1 (Q88LI7; by sequence model)
- Pseudomonas putida (strain ATCC 700007 / DSM 6899 / JCM 31910 / BCRC 17059 / LMG 24140 / F1): folD, Bifunctional protein FolD (A5W638; by sequence model)
- Pseudomonas putida (strain GB-1): folD1, Bifunctional protein FolD 1 (B0KJG3; by sequence model); folD2, Bifunctional protein FolD 2 (B0KLM9; by sequence model)
- Pseudomonas putida (strain W619): folD, Bifunctional protein FolD (B1J675; by sequence model)
- Pseudomonas savastanoi pv. phaseolicola (strain 1448A / Race 6) (Pseudomonas syringae pv. phaseolicola (strain 1448A / Race 6)): folD2, Bifunctional protein FolD 2 (Q48HJ1; by sequence model); folD1, Bifunctional protein FolD 1 (Q48KZ8; by sequence model)
- Pseudomonas syringae pv. syringae (strain B728a): folD2, Bifunctional protein FolD 2 (Q4ZUA4; by sequence model); folD1, Bifunctional protein FolD 1 (Q4ZVN1; by sequence model)
- Pseudomonas syringae pv. tomato (strain ATCC BAA-871 / DC3000): folD1, Bifunctional protein FolD 1 (Q87YR0; by sequence model); folD2, Bifunctional protein FolD 2 (Q883B5; by sequence model)
- Pseudothermotoga lettingae (strain ATCC BAA-301 / DSM 14385 / NBRC 107922 / TMO) (Thermotoga lettingae): folD, Bifunctional protein FolD (A8F7D6; by sequence model)
- Psychrobacter arcticus (strain DSM 17307 / VKM B-2377 / 273-4): folD, Bifunctional protein FolD (Q4FTX6; by sequence model)
- Psychrobacter cryohalolentis (strain ATCC BAA-1226 / DSM 17306 / VKM B-2378 / K5): folD, Bifunctional protein FolD (Q1QD30; by sequence model)
- Psychrobacter sp. (strain PRwf-1): folD, Bifunctional protein FolD (A5WGG4; by sequence model)
- Psychromonas ingrahamii (strain DSM 17664 / CCUG 51855 / 37): folD, Bifunctional protein FolD (A1SUX5; by sequence model)
- Pyrobaculum aerophilum (strain ATCC 51768 / DSM 7523 / JCM 9630 / CIP 104966 / NBRC 100827 / IM2): folD, Bifunctional protein FolD (Q8ZZK1; by sequence model)
- Pyrobaculum arsenaticum (strain DSM 13514 / JCM 11321 / PZ6): folD, Bifunctional protein FolD (A4WMX1; by sequence model)
- Pyrobaculum calidifontis (strain DSM 21063 / JCM 11548 / VA1): folD, Bifunctional protein FolD (A3MXE6; by sequence model)
- Pyrobaculum islandicum (strain DSM 4184 / JCM 9189 / GEO3): folD, Bifunctional protein FolD (A1RQQ5; by sequence model)
- Pyrobaculum neutrophilum (strain DSM 2338 / JCM 9278 / NBRC 100436 / V24Sta) (Thermoproteus neutrophilus): folD, Bifunctional protein FolD (B1YBM2; by sequence model)
- Ralstonia nicotianae (strain ATCC BAA-1114 / GMI1000) (Ralstonia solanacearum): folD, Bifunctional protein FolD (Q8XZ10; by sequence model)
- Ralstonia pickettii (strain 12J): folD, Bifunctional protein FolD (B2UFY4; by sequence model)
- Renibacterium salmoninarum (strain ATCC 33209 / DSM 20767 / JCM 11484 / NBRC 15589 / NCIMB 2235): folD, Bifunctional protein FolD (A9WM40; by sequence model)
- Rhizobium etli (strain ATCC 51251 / DSM 11541 / JCM 21823 / NBRC 15573 / CFN 42): folD2, Bifunctional protein FolD 2 (Q2JZV0; by sequence model); folD1, Bifunctional protein FolD 1 (Q2KCC6; by sequence model)
- Rhizobium johnstonii (strain DSM 114642 / LMG 32736 / 3841) (Rhizobium leguminosarum bv. viciae): folD, Bifunctional protein FolD (Q1MLB6; by sequence model)
- Rhizobium leguminosarum bv. trifolii: folD, Bifunctional protein FolD (Q93E15; by sequence model)
- Rhizobium meliloti (strain 1021) (Ensifer meliloti) (Sinorhizobium meliloti): folD2, Bifunctional protein FolD 2 (Q92RY3; by sequence model); folD1, Bifunctional protein FolD 1 (Q92T88; by sequence model)
- Rhizorhabdus wittichii (strain DSM 6014 / CCUG 31198 / JCM 15750 / NBRC 105917 / EY 4224 / RW1) (Sphingomonas wittichii): folD1, Bifunctional protein FolD 1 (A5V4U1; by sequence model); folD2, Bifunctional protein FolD 2 (A5V807; by sequence model); folD3, Bifunctional protein FolD 3 (A5VAA8; by sequence model)
- Rhodobacter capsulatus (strain ATCC BAA-309 / NBRC 16581 / SB1003): folD, Bifunctional protein FolD (O68031; by sequence model)
- Rhodococcus jostii (strain RHA1): folD2, Bifunctional protein FolD 2 (Q0S375; by sequence model); folD1, Bifunctional protein FolD 1 (Q0SFQ8; by sequence model)
- Rhodopirellula baltica (strain DSM 10527 / NCIMB 13988 / SH1): folD, Bifunctional protein FolD (Q7UNN9; by sequence model)
- Rhodopseudomonas palustris (strain ATCC BAA-98 / CGA009): folD, Bifunctional protein FolD (Q6NCQ6; by sequence model)
- Rhodopseudomonas palustris (strain BisA53): folD, Bifunctional protein FolD (Q07VM6; by sequence model)
- Rhodopseudomonas palustris (strain BisB18): folD, Bifunctional protein FolD (Q21D98; by sequence model)
- Rhodopseudomonas palustris (strain BisB5): folD, Bifunctional protein FolD (Q13DA7; by sequence model)
- Rhodopseudomonas palustris (strain HaA2): folD, Bifunctional protein FolD (Q2J3Z0; by sequence model)
- Rhodopseudomonas palustris (strain TIE-1): folD, Bifunctional protein FolD (B3QA91; by sequence model)
- Rhodospirillum centenum (strain ATCC 51521 / SW): folD, Bifunctional protein FolD (B6IVC0; by sequence model)
- Rhodospirillum rubrum (strain ATCC 11170 / ATH 1.1.1 / DSM 467 / LMG 4362 / NCIMB 8255 / S1): folD, Bifunctional protein FolD (Q2RWY4; by sequence model)
- Rickettsia africae (strain ESF-5): folD, Bifunctional protein FolD (C3PNI9; by sequence model)
- Rickettsia akari (strain Hartford): folD, Bifunctional protein FolD (A8GNK0; by sequence model)
- Rickettsia bellii (strain OSU 85-389): folD, Bifunctional protein FolD (A8GW74; by sequence model)
- Rickettsia bellii (strain RML369-C): folD, Bifunctional protein FolD (Q1RHV0; by sequence model)
- Rickettsia canadensis (strain McKiel): folD, Bifunctional protein FolD (A8EYV5; by sequence model)
- Rickettsia conorii (strain ATCC VR-613 / Malish 7): folD, Bifunctional protein FolD (Q92HY4; by sequence model)
- Rickettsia felis (strain ATCC VR-1525 / URRWXCal2) (Rickettsia azadi): folD, Bifunctional protein FolD (Q4ULM3; by sequence model)
- Rickettsia massiliae (strain Mtu5): folD, Bifunctional protein FolD (A8F1N1; by sequence model)
- Rickettsia peacockii (strain Rustic): folD, Bifunctional protein FolD (C4K0H2; by sequence model)
- Rickettsia prowazekii (strain Madrid E): folD, Bifunctional protein FolD (Q9ZD32; by sequence model)
- Rickettsia rickettsii (strain Iowa): folD, Bifunctional protein FolD (B0BXN7; by sequence model)
- Rickettsia rickettsii (strain Sheila Smith): folD, Bifunctional protein FolD (A8GS71; by sequence model)
- Rickettsia typhi (strain ATCC VR-144 / Wilmington): folD, Bifunctional protein FolD (Q68WL9; by sequence model)
- Rippkaea orientalis (strain PCC 8801 / RF-1) (Cyanothece sp. (strain PCC 8801)): folD, Bifunctional protein FolD (B7JVV5; by sequence model)
- Roseiflexus castenholzii (strain DSM 13941 / HLO8): folD, Bifunctional protein FolD (A7NHA9; by sequence model)
- Roseiflexus sp. (strain RS-1): folD, Bifunctional protein FolD (A5V1H2; by sequence model)
- Roseobacter denitrificans (strain ATCC 33942 / OCh 114) (Erythrobacter sp. (strain OCh 114)) (Roseobacter denitrificans): folD3, Bifunctional protein FolD 3 (Q160C0; by sequence model); folD2, Bifunctional protein FolD 2 (Q160C1; by sequence model); folD1, Bifunctional protein FolD 1 (Q167Y9; by sequence model)
- Rubrobacter xylanophilus (strain DSM 9941 / JCM 11954 / NBRC 16129 / PRD-1): folD3, Bifunctional protein FolD 3 (Q1AT41; by sequence model); folD2, Bifunctional protein FolD 2 (Q1AVQ0; by sequence model); folD1, Bifunctional protein FolD 1 (Q1AXT3; by sequence model)
- Ruegeria pomeroyi (strain ATCC 700808 / DSM 15171 / DSS-3) (Silicibacter pomeroyi): folD1, Bifunctional protein FolD 1/3 (Q5LNV2; by sequence model); folD2, Bifunctional protein FolD 2 (Q5LT54; by sequence model)
- Ruegeria sp. (strain TM1040) (Silicibacter sp.): folD, Bifunctional protein FolD (Q1GE28; by sequence model)
- Ruminiclostridium cellulolyticum (strain ATCC 35319 / DSM 5812 / JCM 6584 / H10) (Clostridium cellulolyticum): folD, Bifunctional protein FolD (B8I761; by sequence model)
- Ruthia magnifica subsp. Calyptogena magnifica: folD, Bifunctional protein FolD (A1AXA0; by sequence model)
- Saccharophagus degradans (strain 2-40 / ATCC 43961 / DSM 17024): folD, Bifunctional protein FolD (Q21JE9; by sequence model)
- Saccharopolyspora erythraea (strain ATCC 11635 / DSM 40517 / JCM 4748 / NBRC 13426 / NCIMB 8594 / NRRL 2338): folD1, Bifunctional protein FolD 1 (A4FI92; by sequence model); folD2, Bifunctional protein FolD 2 (A4FP42; by sequence model)
- Salinibacter ruber (strain DSM 13855 / M31): folD, Bifunctional protein FolD (Q2S1I0; by sequence model)
- Salinispora arenicola (strain CNS-205): folD1, Bifunctional protein FolD 1 (A8LWI0; by sequence model); folD2, Bifunctional protein FolD 2 (A8M449; by sequence model)
- Salinispora tropica (strain ATCC BAA-916 / DSM 44818 / JCM 13857 / NBRC 105044 / CNB-440): folD1, Bifunctional protein FolD 1 (A4X776; by sequence model); folD2, Bifunctional protein FolD 2 (A4XBC7; by sequence model)
- Salmonella agona (strain SL483): folD, Bifunctional protein FolD (B5EYE2; by sequence model)
- Salmonella arizonae (strain ATCC BAA-731 / CDC346-86 / RSK2980): folD, Bifunctional protein FolD (A9MLA4; by sequence model)
- Salmonella choleraesuis (strain SC-B67): folD, Bifunctional protein FolD (Q57S24; by sequence model)
- Salmonella dublin (strain CT_02021853): folD, Bifunctional protein FolD (B5FLQ2; by sequence model)
- Salmonella enteritidis PT4 (strain P125109): folD, Bifunctional protein FolD (B5QUV5; by sequence model)
- Salmonella gallinarum (strain 287/91 / NCTC 13346): folD, Bifunctional protein FolD (B5R6X5; by sequence model)
- Salmonella heidelberg (strain SL476): folD, Bifunctional protein FolD (B4TA94; by sequence model)
- Salmonella newport (strain SL254): folD, Bifunctional protein FolD (B4SXP7; by sequence model)
- Salmonella paratyphi A (strain AKU_12601): folD, Bifunctional protein FolD (B5BCZ5; by sequence model)
- Salmonella paratyphi A (strain ATCC 9150 / SARB42): folD, Bifunctional protein FolD (Q5PCE5; by sequence model)
- Salmonella paratyphi B (strain ATCC BAA-1250 / SPB7): folD, Bifunctional protein FolD (A9MW26; by sequence model)
- Salmonella paratyphi C (strain RKS4594): folD, Bifunctional protein FolD (C0PVJ3; by sequence model)
- Salmonella schwarzengrund (strain CVM19633): folD, Bifunctional protein FolD (B4TN64; by sequence model)
- Salmonella typhi: folD, Bifunctional protein FolD (Q60006; by sequence model)
- Salmonella typhimurium (strain LT2 / SGSC1412 / ATCC 700720): folD, Bifunctional protein FolD (P58688; by sequence model)
- Schizosaccharomyces pombe (strain 972 / ATCC 24843) (Fission yeast): ade9, C-1-tetrahydrofolate synthase, mitochondrial (O43007; by similarity); SPBC839.16, C-1-tetrahydrofolate synthase, cytoplasmic (Q8WZJ7)
- Serratia proteamaculans (strain 568): folD, Bifunctional protein FolD (A8GAY2; by sequence model)
- Shewanella amazonensis (strain ATCC BAA-1098 / SB2B): folD, Bifunctional protein FolD (A1S4X3; by sequence model)
- Shewanella baltica (strain OS155 / ATCC BAA-1091): folD, Bifunctional protein FolD (A3D303; by sequence model)
- Shewanella baltica (strain OS185): folD, Bifunctional protein FolD (A6WLP9; by sequence model)
- Shewanella baltica (strain OS195): folD, Bifunctional protein FolD (A9KWH5; by sequence model)
- Shewanella baltica (strain OS223): folD, Bifunctional protein FolD (B8E5F1; by sequence model)
- Shewanella denitrificans (strain OS217 / ATCC BAA-1090 / DSM 15013): folD, Bifunctional protein FolD (Q12L99; by sequence model)
- Shewanella frigidimarina (strain NCIMB 400): folD, Bifunctional protein FolD (Q07ZX6; by sequence model)
- Shewanella halifaxensis (strain HAW-EB4): folD, Bifunctional protein FolD (B0TLV1; by sequence model)
- Shewanella loihica (strain ATCC BAA-1088 / PV-4): folD, Bifunctional protein FolD (A3QFX8; by sequence model)
- Shewanella oneidensis (strain ATCC 700550 / JCM 31522 / CIP 106686 / LMG 19005 / NCIMB 14063 / MR-1): folD, Bifunctional protein FolD (Q8EG21; by sequence model)
- Shewanella pealeana (strain ATCC 700345 / ANG-SQ1): folD, Bifunctional protein FolD (A8H616; by sequence model)
- Shewanella piezotolerans (strain WP3 / JCM 13877): folD, Bifunctional protein FolD (B8CRF9; by sequence model)
- Shewanella putrefaciens (strain CN-32 / ATCC BAA-453): folD, Bifunctional protein FolD (A4Y5I0; by sequence model)
- Shewanella sediminis (strain HAW-EB3): folD, Bifunctional protein FolD (A8FTH7; by sequence model)
- Shewanella sp. (strain ANA-3): folD, Bifunctional protein FolD (A0KYM1; by sequence model)
- Shewanella sp. (strain MR-4): folD, Bifunctional protein FolD (Q0HH99; by sequence model)
- Shewanella sp. (strain MR-7): folD, Bifunctional protein FolD (Q0HTK5; by sequence model)
- Shewanella sp. (strain W3-18-1): folD, Bifunctional protein FolD (A1RL91; by sequence model)
- Shewanella woodyi (strain ATCC 51908 / MS32): folD, Bifunctional protein FolD (B1KLT9; by sequence model)
- Shigella boydii serotype 18 (strain CDC 3083-94 / BS512): folD, Bifunctional protein FolD (B2TTB0; by sequence model)
- Shigella boydii serotype 4 (strain Sb227): folD, Bifunctional protein FolD (Q324Y6; by sequence model)
- Shigella dysenteriae serotype 1 (strain Sd197): folD, Bifunctional protein FolD (Q32JK7; by sequence model)
- Shigella flexneri: folD, Bifunctional protein FolD (Q83SC8; by sequence model)
- Shigella flexneri serotype 5b (strain 8401): folD, Bifunctional protein FolD (Q0T773; by sequence model)
- Shigella sonnei (strain Ss046): folD, Bifunctional protein FolD (Q3Z4P8; by sequence model)
- Shouchella clausii (strain KSM-K16) (Alkalihalobacillus clausii): folD, Bifunctional protein FolD (Q5WCI9; by sequence model)
- Sinorhizobium fredii (strain NBRC 101917 / NGR234): folD, Bifunctional protein FolD (Q6W210; by sequence model)
- Sinorhizobium medicae (strain WSM419) (Ensifer medicae): folD1, Bifunctional protein FolD 1 (A6U669; by sequence model); folD2, Bifunctional protein FolD 2 (A6UB98; by sequence model)
- Sodalis glossinidius (strain morsitans): folD, Bifunctional protein FolD (Q2NV44; by sequence model)
- Solibacter usitatus (strain Ellin6076): folD, Bifunctional protein FolD (Q01X76; by sequence model)
- Solidesulfovibrio magneticus (strain ATCC 700980 / DSM 13731 / RS-1) (Desulfovibrio magneticus): folD, Bifunctional protein FolD (C4XLR8; by sequence model)
- Sorangium cellulosum (strain So ce56) (Polyangium cellulosum (strain So ce56)): folD, Bifunctional protein FolD (A9GW22; by sequence model)
- Sphingobium chlorophenolicum: folD, Bifunctional protein FolD (Q8KN38; by sequence model)
- Sphingopyxis alaskensis (strain DSM 13593 / LMG 18877 / RB2256) (Sphingomonas alaskensis): folD, Bifunctional protein FolD (Q1GNH1; by sequence model)
- Spiroplasma citri: folD, Bifunctional protein FolD (Q14NV1; by sequence model)
- Spodoptera frugiperda (Fall armyworm): C-1-tetrahydrofolate synthase, cytoplasmic (Q27772)
- Staphylococcus aureus (strain COL): folD, Bifunctional protein FolD (Q5HH21; by sequence model)
- Staphylococcus aureus (strain JH1): folD, Bifunctional protein FolD (A6U0N1; by sequence model)
- Staphylococcus aureus (strain JH9): folD, Bifunctional protein FolD (A5IRV0; by sequence model)
- Staphylococcus aureus (strain MRSA252): folD, Bifunctional protein FolD (Q6GI21; by sequence model)
- Staphylococcus aureus (strain MSSA476): folD, Bifunctional protein FolD (Q6GAF0; by sequence model)
- Staphylococcus aureus (strain MW2): folD, Bifunctional protein FolD (Q8NX95; by sequence model)
- Staphylococcus aureus (strain Mu3 / ATCC 700698): folD, Bifunctional protein FolD (A7X0V3; by sequence model)
- Staphylococcus aureus (strain Mu50 / ATCC 700699): folD, Bifunctional protein FolD (Q99V34; by sequence model)
- Staphylococcus aureus (strain N315): folD, Bifunctional protein FolD (Q7A697; by sequence model)
- Staphylococcus aureus (strain NCTC 8325 / PS 47): folD, Bifunctional protein FolD (Q2FZJ6; by sequence model)
- Staphylococcus aureus (strain Newman): folD, Bifunctional protein FolD (A6QFS2; by sequence model)
- Staphylococcus aureus (strain USA300 / TCH1516): folD, Bifunctional protein FolD (A8Z1K5; by sequence model)
- Staphylococcus aureus (strain USA300): folD, Bifunctional protein FolD (Q2FI15; by sequence model)
- Staphylococcus aureus (strain bovine RF122 / ET3-1): folD, Bifunctional protein FolD (Q2YX11; by sequence model)
- Staphylococcus carnosus (strain TM300): folD, Bifunctional protein FolD (B9DQ45; by sequence model)
- Staphylococcus epidermidis (strain ATCC 12228 / FDA PCI 1200): folD, Bifunctional protein FolD (Q8CPP4; by sequence model)
- Staphylococcus epidermidis (strain ATCC 35984 / DSM 28319 / BCRC 17069 / CCUG 31568 / BM 3577 / RP62A): folD, Bifunctional protein FolD (Q5HQA7; by sequence model)
- Staphylococcus haemolyticus (strain JCSC1435): folD, Bifunctional protein FolD (Q4L572; by sequence model)
- Staphylococcus saprophyticus subsp. saprophyticus (strain ATCC 15305 / DSM 20229 / NCIMB 8711 / NCTC 7292 / S-41): folD, Bifunctional protein FolD (Q49WI7; by sequence model)
- Streptococcus agalactiae serotype III (strain NEM316): folD, Bifunctional protein FolD (Q8E6M3; by sequence model)
- Streptococcus agalactiae serotype Ia (strain ATCC 27591 / A909 / CDC SS700): folD, Bifunctional protein FolD (Q3K2M6; by sequence model)
- Streptococcus agalactiae serotype V (strain ATCC BAA-611 / 2603 V/R): folD, Bifunctional protein FolD (Q8E168; by sequence model)
- Streptococcus equi subsp. equi (strain 4047): folD, Bifunctional protein FolD (C0M7V0; by sequence model)
- Streptococcus equi subsp. zooepidemicus (strain H70): folD, Bifunctional protein FolD (C0MD36; by sequence model)
- Streptococcus equi subsp. zooepidemicus (strain MGCS10565): folD, Bifunctional protein FolD (B4U1W4; by sequence model)
- Streptococcus gordonii (strain Challis / ATCC 35105 / BCRC 15272 / CH1 / DL1 / V288): folD, Bifunctional protein FolD (A8AW32; by sequence model)
- Streptococcus mutans serotype c (strain ATCC 700610 / UA159): folD, Bifunctional protein FolD (Q8DVC1; by sequence model)
- Streptococcus pneumoniae (strain ATCC BAA-255 / R6): folD, Bifunctional protein FolD (Q8DQD3; by sequence model)
- Streptococcus pneumoniae serotype 2 (strain D39 / NCTC 7466): folD, Bifunctional protein FolD (Q04L84; by sequence model)
- Streptococcus pneumoniae serotype 4 (strain ATCC BAA-334 / TIGR4): folD, Bifunctional protein FolD (Q97RI9; by sequence model)
- Streptococcus pyogenes serotype M1: folD, Bifunctional protein FolD (Q99YX2; by sequence model)
- Streptococcus pyogenes serotype M12 (strain MGAS2096): folD, Bifunctional protein FolD (Q1JAV4; by sequence model)
- Streptococcus pyogenes serotype M12 (strain MGAS9429): folD, Bifunctional protein FolD (Q1JL04; by sequence model)
- Streptococcus pyogenes serotype M18 (strain MGAS8232): folD, Bifunctional protein FolD (Q7CN13; by sequence model)
- Streptococcus pyogenes serotype M2 (strain MGAS10270): folD, Bifunctional protein FolD (Q1JG29; by sequence model)
- Streptococcus pyogenes serotype M28 (strain MGAS6180): folD, Bifunctional protein FolD (Q48SM7; by sequence model)
- Streptococcus pyogenes serotype M3 (strain ATCC BAA-595 / MGAS315): folD, Bifunctional protein FolD (P0DF88; by sequence model)
- Streptococcus pyogenes serotype M3 (strain SSI-1): folD, Bifunctional protein FolD (P0DF89; by sequence model)
- Streptococcus pyogenes serotype M4 (strain MGAS10750): folD, Bifunctional protein FolD (Q1J5U5; by sequence model)
- Streptococcus pyogenes serotype M49 (strain NZ131): folD, Bifunctional protein FolD (B5XM84; by sequence model)
- Streptococcus pyogenes serotype M5 (strain Manfredo): folD, Bifunctional protein FolD (A2RDM9; by sequence model)
- Streptococcus pyogenes serotype M6 (strain ATCC BAA-946 / MGAS10394): folD, Bifunctional protein FolD (Q5XB24; by sequence model)
- Streptococcus sanguinis (strain SK36): folD, Bifunctional protein FolD (A3CLQ4; by sequence model)
- Streptococcus suis (strain 05ZYH33): folD, Bifunctional protein FolD (A4VTM4; by sequence model)
- Streptococcus suis (strain 98HAH33): folD, Bifunctional protein FolD (A4VZV9; by sequence model)
- Streptococcus thermophilus: folD, Bifunctional protein FolD (P96050; by sequence model)
- Streptococcus thermophilus (strain ATCC BAA-250 / LMG 18311): folD, Bifunctional protein FolD (Q5M583; by sequence model)
- Streptococcus thermophilus (strain ATCC BAA-491 / LMD-9): folD, Bifunctional protein FolD (Q03LK0; by sequence model)
- Streptococcus thermophilus (strain CNRZ 1066): folD, Bifunctional protein FolD (Q5M0P7; by sequence model)
- Streptococcus uberis (strain ATCC BAA-854 / 0140J): folD, Bifunctional protein FolD (B9DUU0; by sequence model)
- Streptomyces avermitilis (strain ATCC 31267 / DSM 46492 / JCM 5070 / NBRC 14893 / NCIMB 12804 / NRRL 8165 / MA-4680): folD2, Bifunctional protein FolD 2 (Q82HR6; by sequence model); folD1, Bifunctional protein FolD 1 (Q82QG3; by sequence model)
- Streptomyces coelicolor (strain ATCC BAA-471 / A3(2) / M145): folD, Bifunctional protein FolD (Q9K3J6; by sequence model)
- Streptomyces griseus subsp. griseus (strain JCM 4626 / CBS 651.72 / NBRC 13350 / KCC S-0626 / ISP 5235): folD, Bifunctional protein FolD (B1W3N7; by sequence model)
- Stutzerimonas stutzeri (strain A1501) (Pseudomonas stutzeri): folD, Bifunctional protein FolD (A4VL74; by sequence model)
- Sulfurihydrogenibium sp. (strain YO3AOP1): folD, Bifunctional protein FolD (B2V9R3; by sequence model)
- Sulfurimonas denitrificans (strain ATCC 33889 / DSM 1251) (Thiomicrospira denitrificans (strain ATCC 33889 / DSM 1251)): folD, Bifunctional protein FolD (Q30RJ0; by sequence model)
- Sulfurovum sp. (strain NBC37-1): folD, Bifunctional protein FolD (A6Q815; by sequence model)
- Symbiobacterium thermophilum (strain DSM 24528 / JCM 14929 / IAM 14863 / T): folD, Bifunctional protein FolD (Q67NB1; by sequence model)
- Synechococcus elongatus (strain ATCC 33912 / PCC 7942 / FACHB-805) (Anacystis nidulans R2): folD, Bifunctional protein FolD (Q31Q60; by sequence model)
- Synechococcus sp. (strain ATCC 27144 / PCC 6301 / SAUG 1402/1) (Anacystis nidulans): folD, Bifunctional protein FolD (Q5N421; by sequence model)
- Synechococcus sp. (strain CC9311): folD, Bifunctional protein FolD (Q0IBG9; by sequence model)
- Synechococcus sp. (strain CC9605): folD, Bifunctional protein FolD (Q3AIB3; by sequence model)
- Synechococcus sp. (strain CC9902): folD, Bifunctional protein FolD (Q3AYX2; by sequence model)
- Synechococcus sp. (strain JA-2-3B'a(2-13)) (Cyanobacteria bacterium Yellowstone B-Prime): folD, Bifunctional protein FolD (Q2JQ25; by sequence model)
- Synechococcus sp. (strain JA-3-3Ab) (Cyanobacteria bacterium Yellowstone A-Prime): folD, Bifunctional protein FolD (Q2JT84; by sequence model)
- Synechococcus sp. (strain RCC307): folD, Bifunctional protein FolD (A5GRZ3; by sequence model)
- Synechococcus sp. (strain WH7803): folD, Bifunctional protein FolD (A5GM31; by sequence model)
- Synechocystis sp. (strain ATCC 27184 / PCC 6803 / Kazusa): folD, Bifunctional protein FolD (Q55626; by sequence model)
- Syntrophobacter fumaroxidans (strain DSM 10017 / MPOB): folD, Bifunctional protein FolD (A0LLR2; by sequence model)
- Syntrophomonas wolfei subsp. wolfei (strain DSM 2245B / Goettingen): folD2, Bifunctional protein FolD 2 (Q0AWX5; by sequence model); folD1, Bifunctional protein FolD 1 (Q0AZF5; by sequence model)
- Syntrophotalea carbinolica (strain DSM 2380 / NBRC 103641 / GraBd1) (Pelobacter carbinolicus): folD, Bifunctional protein FolD (Q3A1Q7; by sequence model)
- Syntrophus aciditrophicus (strain SB): folD, Bifunctional protein FolD (Q2LUP9; by sequence model)
- Teredinibacter turnerae (strain ATCC 39867 / T7901): folD, Bifunctional protein FolD (C5BI30; by sequence model)
- Thermobifida fusca (strain YX): folD, Bifunctional protein FolD (Q47LR8; by sequence model)
- Thermodesulfovibrio yellowstonii (strain ATCC 51303 / DSM 11347 / YP87): folD, Bifunctional protein FolD (B5YJV1; by sequence model)
- Thermomicrobium roseum (strain ATCC 27502 / DSM 5159 / P-2): folD, Bifunctional protein FolD (B9KZ23; by sequence model)
- Thermoplasma acidophilum (strain ATCC 25905 / DSM 1728 / JCM 9062 / NBRC 15155 / AMRC-C165): folD, Bifunctional protein FolD (Q05213; by sequence model)
- Thermoplasma volcanium (strain ATCC 51530 / DSM 4299 / JCM 9571 / NBRC 15438 / GSS1): folD, Bifunctional protein FolD (Q979W3; by sequence model)
- Thermosipho africanus (strain TCF52B): folD, Bifunctional protein FolD (B7IF42; by sequence model)
- Thermosipho melanesiensis (strain DSM 12029 / CIP 104789 / BI429): folD, Bifunctional protein FolD (A6LP88; by sequence model)
- Thermosynechococcus vestitus (strain NIES-2133 / IAM M-273 / BP-1): folD, Bifunctional protein FolD (Q8DMU0; by sequence model)
- Thermotoga maritima (strain ATCC 43589 / DSM 3109 / JCM 10099 / NBRC 100826 / MSB8): folD, Bifunctional protein FolD (Q9X288; by sequence model)
- Thermotoga petrophila (strain ATCC BAA-488 / DSM 13995 / JCM 10881 / RKU-1): folD, Bifunctional protein FolD (A5ILJ9; by sequence model)
- Thermotoga sp. (strain RQ2): folD, Bifunctional protein FolD (B1LAQ6; by sequence model)
- Thermus thermophilus (strain ATCC 27634 / DSM 579 / HB8): folD, Bifunctional protein FolD (Q5SJ94; by sequence model)
- Thermus thermophilus (strain ATCC BAA-163 / DSM 7039 / HB27): folD, Bifunctional protein FolD (Q72JL7; by sequence model)
- Thioalkalivibrio sulfidiphilus (strain HL-EbGR7): folD, Bifunctional protein FolD (B8GNT6; by sequence model)
- Thiobacillus denitrificans (strain ATCC 25259 / T1): folD, Bifunctional protein FolD (Q3SKX9; by sequence model)
- Tolumonas auensis (strain DSM 9187 / NBRC 110442 / TA 4): folD, Bifunctional protein FolD (C4LG01; by sequence model)
- Treponema denticola (strain ATCC 35405 / DSM 14222 / CIP 103919 / JCM 8153 / KCTC 15104): folD, Bifunctional protein FolD (Q73RS2; by sequence model)
- Treponema pallidum (strain DSM 117211 / Nichols): folD, Bifunctional protein FolD (O83714; by sequence model)
- Treponema pallidum subsp. pallidum (strain SS14): folD, Bifunctional protein FolD (B2S3X1; by sequence model)
- Trichodesmium erythraeum (strain IMS101): folD, Bifunctional protein FolD (Q10X46; by sequence model)
- Trichormus variabilis (strain ATCC 29413 / PCC 7937) (Anabaena variabilis): folD, Bifunctional protein FolD (Q3M9M0; by sequence model)
- Tropheryma whipplei (strain TW08/27) (Whipple's bacillus): folD, Bifunctional protein FolD (Q83HF0; by sequence model)
- Tropheryma whipplei (strain Twist) (Whipple's bacillus): folD, Bifunctional protein FolD (Q83FS2; by sequence model)
- Variovorax paradoxus (strain S110): folD, Bifunctional protein FolD (C5CXD8; by sequence model)
- Verminephrobacter eiseniae (strain EF01-2): folD, Bifunctional protein FolD (A1WJ68; by sequence model)
- Vesicomyosocius okutanii subsp. Calyptogena okutanii (strain HA): folD, Bifunctional protein FolD (A5CVZ6; by sequence model)
- Vibrio atlanticus (strain LGP32) (Vibrio splendidus (strain Mel32)): folD, Bifunctional protein FolD (B7VL71; by sequence model)
- Vibrio campbellii (strain ATCC BAA-1116): folD, Bifunctional protein FolD (A7MT09; by sequence model)
- Vibrio cholerae serotype O1 (strain ATCC 39315 / El Tor Inaba N16961): folD, Bifunctional protein FolD (Q9KQQ6; by sequence model)
- Vibrio cholerae serotype O1 (strain ATCC 39541 / Classical Ogawa 395 / O395): folD, Bifunctional protein FolD (A5F6V4; by sequence model)
- Vibrio parahaemolyticus serotype O3:K6 (strain RIMD 2210633): folD, Bifunctional protein FolD (Q87RB8; by sequence model)
- Vibrio vulnificus (strain CMCP6): folD, Bifunctional protein FolD (Q8DB06; by sequence model)
- Vibrio vulnificus (strain YJ016): folD, Bifunctional protein FolD (Q7MIX2; by sequence model)
- Wigglesworthia glossinidia brevipalpis: folD, Bifunctional protein FolD (Q8D2W0; by sequence model)
- Wolbachia pipientis subsp. Culex pipiens (strain wPip): folD, Bifunctional protein FolD (B3CLT4; by sequence model)
- Wolbachia pipientis wMel: folD, Bifunctional protein FolD (Q73HK3; by sequence model)
- Wolbachia sp. subsp. Brugia malayi (strain TRS): folD, Bifunctional protein FolD (Q5GTK9; by sequence model)
- Wolbachia sp. subsp. Drosophila simulans (strain wRi): folD, Bifunctional protein FolD (C0R2N7; by sequence model)
- Wolinella succinogenes (strain ATCC 29543 / DSM 1740 / CCUG 13145 / JCM 31913 / LMG 7466 / NCTC 11488 / FDC 602W) (Vibrio succinogenes): folD, Bifunctional protein FolD (Q7M8X1; by sequence model)
- Xanthomonas campestris pv. campestris (strain 8004): folD, Bifunctional protein FolD (Q4UVC7; by sequence model)
- Xanthomonas campestris pv. campestris (strain ATCC 33913 / DSM 3586 / NCPPB 528 / LMG 568 / P 25): folD, Bifunctional protein FolD (Q8P8Q4; by sequence model)
- Xanthomonas campestris pv. campestris (strain B100): folD, Bifunctional protein FolD (B0RSB3; by sequence model)
- Xanthomonas citri pv. citri (strain 306): folD, Bifunctional protein FolD (Q8PK86; by sequence model)
- Xanthomonas euvesicatoria pv. vesicatoria (strain 85-10) (Xanthomonas campestris pv. vesicatoria): folD, Bifunctional protein FolD (Q3BSP5; by sequence model)
- Xanthomonas oryzae pv. oryzae (strain KACC10331 / KXO85): folD, Bifunctional protein FolD (Q5H0S4; by sequence model)
- Xanthomonas oryzae pv. oryzae (strain MAFF 311018): folD, Bifunctional protein FolD (Q2P3R1; by sequence model)
- Xanthomonas oryzae pv. oryzae (strain PXO99A): folD, Bifunctional protein FolD (B2SLG3; by sequence model)
- Xylella fastidiosa (strain 9a5c): folD, Bifunctional protein FolD (Q9PAR4; by sequence model)
- Xylella fastidiosa (strain Temecula1 / ATCC 700964): folD, Bifunctional protein FolD (Q87BK4; by sequence model)
- Yersinia enterocolitica serotype O:8 / biotype 1B (strain NCTC 13174 / 8081): folD, Bifunctional protein FolD (A1JNX2; by sequence model)
- Yersinia pestis: folD, Bifunctional protein FolD (Q7CJY7; by sequence model)
- Yersinia pestis (strain Pestoides F): folD, Bifunctional protein FolD (A4TP60; by sequence model)
- Yersinia pestis bv. Antiqua (strain Angola): folD, Bifunctional protein FolD (A9R256; by sequence model)
- Yersinia pestis bv. Antiqua (strain Antiqua): folD, Bifunctional protein FolD (Q1C4U4; by sequence model)
- Yersinia pestis bv. Antiqua (strain Nepal516): folD, Bifunctional protein FolD (Q1CKX8; by sequence model)
- Yersinia pseudotuberculosis serotype I (strain IP32953): folD, Bifunctional protein FolD (Q66DK7; by sequence model)
- Yersinia pseudotuberculosis serotype IB (strain PB1/+): folD, Bifunctional protein FolD (B2K7N4; by sequence model)
- Yersinia pseudotuberculosis serotype O:1b (strain IP 31758): folD, Bifunctional protein FolD (A7FL44; by sequence model)
- Yersinia pseudotuberculosis serotype O:3 (strain YPIII): folD, Bifunctional protein FolD (B1JHI9; by sequence model)
- Zymomonas mobilis subsp. mobilis (strain ATCC 31821 / ZM4 / CP4): folD, Bifunctional protein FolD (Q5NP22; by sequence model)

Literature: PMID:22558288, PMID:14490085, PMID:9765566, PMID:13462986, PMID:4379024
